Regulon: EFG1 regulon (part 2 of 9)
Species: Candida albicans SC5314
Database: YEASTRACT+
Systematic name: CR_07890W_A
Product: KilA-N domain-containing central transcriptional regulator EFG1
Targets: 6173 genes: 676 with DNA binding evidence, 6166 with expression evidence, 669 with both
Sign: positive means that the factor raises the gene's expression

RNA-seq analysis - WT vs TF Deletion (indirect evidence; PMID 31116789). Strain SC5314. Condition: Grown overnight cultures into 25 ml of RPMI + 10% serum to an OD600 of 0.2. Cells were then grown for 4 hours with vigorous shaking (225 rpm) in an incubator shaker. Transcription factor gene deletion. Genes positively regulated (1):
tR(UCU)4

RT-PCR - wt vs TF mutant (indirect evidence; PMID 31615961). Strain SN250. Condition: Acidic stress (YPD at pH 4 for 2h). Genes negatively regulated (1):
CHT2

RT-PCR - wt vs TF mutant (indirect evidence; PMID 31615961). Strain SN250. Condition: Acidic stress (YPD at pH 4). Genes negatively regulated (1):
CHT2

RT-PCR - wt vs TF mutant (indirect evidence; PMID 31615961). Strain SN250. Condition: Acidic stress (YPD at pH 6 for 2h). Genes negatively regulated (1):
CHT2

RT-PCR - wt vs TF mutant (indirect evidence; PMID 31736226). Strain CAI4. Condition: Hypoxia (120 min). Genes negatively regulated (1):
IFU5

RT-PCR - wt vs TF mutant (indirect evidence; PMID 31736226). Strain CAI4. Condition: Hypoxia (30 min). Genes negatively regulated (1):
IFU5

RT-PCR - wt vs TF mutant (indirect evidence; PMID 32205353). Strain SN250A-. Condition: Lee's glucose medium at 30.C (control). Genes positively regulated (1):
ALS3

RT-PCR - wt vs TF mutant (indirect evidence; PMID 33168610). Strain SN250. Condition: 250 ng/mL caspofungin for 2h at 30.C. Genes positively regulated (3):
ALS1, CR_00290W_A, PGA13

RT-PCR - wt vs TF mutant (indirect evidence; PMID 33168610). Strain SN250. Condition: YPD 30.C with 125 ng/ml of caspofungin for 2 h. Genes positively regulated (4):
ALS1, CR_00290W_A, ECM331, PGA13

Western blot - wt vs TF mutant (indirect evidence; PMID 33168610). Strain SN250. Condition: 250 ng/mL caspofungin for 2h at 30.C. Genes positively regulated (1):
CAS5

Western blot - wt vs TF mutant (indirect evidence; PMID 33168610). Strain SN250. Condition: YPD 30.C with 250 ng/ml of caspofungin for 2 h. Genes positively regulated (1):
CAS5

RNA-seq - wt vs TF mutant (indirect evidence; PMID 33168610). Strain SN250. Condition: YPD 30.C with 250 ng/ml of caspofungin for 2 h. Genes positively regulated (2):
IFF3, CR_01860W_A

RNA-seq - wt vs TF mutant (indirect evidence; PMID 33168610). Strain SN250. Condition: YPD 30.C with 250 ng/ml of caspofungin for 2 h. Genes negatively regulated (1):
C5_00520W_A

RT-PCR - wt vs TF overexpression (indirect evidence; PMID 34599586). Strain CAI4 . Condition: YPD, pH 7.5 for 4h. Genes negatively regulated (1):
RIM101

RT-PCR – WT vs TF mutant (indirect evidence; PMID 35012341). Strain SN152. Condition: YPD. Genes negatively regulated (1):
HWP1

RT-PCR - wt vs TF mutant (indirect evidence; PMID 35012341). Strain SN152. Condition: YPD. Genes negatively regulated (1):
HWP1

RT-PCR - wt vs TF mutant (indirect evidence; PMID 35311622). Strain SC5314. Condition: Cells treated with mutanocyclin (32 microg/mL). Genes negatively regulated (3):
HYR4, IFF8, SPR1

Microarray analysis - wt vs TF mutant (indirect evidence; PMID 15218092). Strain SC5314. Condition: Control. Genes negatively regulated (92):
ACC1, ACH1, AHR1, ARO8, ATP1, ATP17, C1_05160C_A, C1_06340W_A, C1_07980C_A, C1_08610C_A, C1_10470W_A, C1_12280C_A, C2_00400C_A, C2_00600C_A, C2_00700W_A, C2_00730C_A, C2_01030W_A, C2_01690W_A, C2_02270C_A, C2_02390W_A, C2_02520W_A, C2_03360W_A, C3_03930W_A, C3_05140C_A, C3_05150W_A,
C3_06390W_A, C3_07460W_A, C5_00080C_A, C5_00170W_A, C5_00510W_A, C5_00790C_A, C6_00920W_A, C6_01590W_A, C7_03000C_A, CAP1, CDC55, CDR11, CDR3, CHA1, CR_03250C_A, CR_09100C_A, CR_09670C_A, CTA2, CTA24, CTA26, CTR1, ECM14, ECM29, FAS2, FBP1,
FDH1, FDH3, FTR1, FUM12, GCV2, GDH3, HAP41, HHF1, HHF22, HHT21, HTA3, HTB1, KGD1, KIP3, MDH1, MSB2, NCE102, NDH51, NSA2, NUO2, PET9, PHM7, PHO87, PIN3, QCR9,
RDH54, RGA2, RPM2, RPS26A, SDH12, KER1, SOD3, SSC1, STF2, TCC1, TIM54, TSA1, UBI4, WOR2, YHB1, YST1, ZCF29

Microarray analysis - wt vs TF overexpression (indirect evidence; PMID 15218092). Strain SC5314. Condition: Control. Genes positively regulated (57):
ACH1, ACS1, ACS2, ADH5, ADO1, ALS3, ALS4, ARG81, ATO2, C1_06350W_A, C1_09570W_A, C1_10360C_A, RIB7, C2_08650W_A, C3_00230C_A, C4_05580C_A, C6_01360W_A, CHT2, CMK1, CR_06500C_A, CR_08720W_A, CTR1, DDR48, ECE1, EGD2,
FBA1, FET34, FRE30, FRP1, FRP2, GAL10, GCD2, GDA1, GUA1, HAC1, HEM14, HGT1, HGT12, HGT19, HWP1, IFE2, IMH3, JEN1, JEN2, MET10, MET15, MET6, PGA54, PHR1, RBT1,
RPC31, RRP6, SOD5, TIM23, UTP15, YKE2, YWP1

Microarray analysis - wt vs TF mutant (indirect evidence; PMID 15218092). Strain SC5314. Condition: Serum 37oC. Genes positively regulated (99):
ACT1, ADAEC, ADH1, ADH5, ALS1, ALS2, ALS3, ALS4, AQY1, BEM2, BRG1, C1_01360C_A, C1_03510C_A, C1_04200C_A, C1_04780C_A, C1_04910C_A, C1_06590C_A, C1_06660W_A, C1_08610C_A, MNN47, C1_11000C_A, C1_11200W_A, C1_11270W_A, C1_11850W_A, C1_14520W_A,
C2_03150C_A, C2_07290W_A, C2_10010C_A, C3_00620C_A, C3_01540W_A, C3_06400C_A, C4_00170W_A, C4_01300W_A, C4_02620C_A, C4_05900C_A, SRG1, C5_03880C_A, C5_04140W_A, C5_04550W_A, C6_00290W_A, C6_00310W_A, C7_01510W_A, COF1, CR_00690C_A, CR_04450C_A, CR_05030W_A, CR_10310W_A, CUP9, DCK1, DDR48,
DEF1, DLH1, EFG1, ENO1, FBA1, FET34, GAD1, GDH2, GLK1, GPI2, GPM1, GPX2, GST1, GSY1, HAM1, HSP12, HWP1, HXK2, IFE2, IHD1, IRO1, LPI9, MAL31, MDH1, MLT1,
MNN22, PFK1, PFK2, PGA10, PGA49, PGI1, PGK1, PHO8, PNG2, POP4, PUT1, RBT5, RCT1, ROB1, RPC31, RSP5, SIP5, SOK1, TFS1, TIP20, TPS2, TYE7, UCF1, XYL2

Microarray analysis - wt vs TF mutant (indirect evidence; PMID 15218092). Strain SC5314. Condition: Control. Genes positively regulated (169):
ADAEC, ADH1, ADH4, AGP3, AHP1, ANT1, APL4, ASR1, ASR2, ASR3, ATO9, BUB1, C1_00100C_A, GAC1, C1_01360C_A, C1_03050W_A, C1_03120W_A, C1_03170C_A, C1_03440C_A, C1_03510C_A, C1_03750W_A, C1_04580C_A, C1_06120C_A, MNN47, C1_10820C_A,
C1_11200W_A, C1_11580W_A, YSF3, C1_11850W_A, C1_12440W_A, C1_13330C_A, C2_00920W_A, C2_03570C_A, C2_07290W_A, NAM8, C2_09480W_A, C2_09710C_A, PMP3, C3_04510W_A, C3_05900W_A, C3_06490W_A, EVP1, C4_01020C_A, C4_01120C_A, C4_01860C_A, C4_03000C_A, C4_03600C_A, C4_03920W_A, C4_05640C_A, C5_00390C_A,
C5_01200W_A, C5_01960C_A, SRG1, C5_03510C_A, C5_03880C_A, C5_03940C_A, C5_04420W_A, GBU1, C6_02460C_A, C6_02560W_A, C6_02760W_A, C6_03090W_A, C7_00270W_A, C7_00420C_A, C7_00680W_A, C7_01230C_A, C7_01910C_A, C7_03270W_A, C7_03880C_A, C7_04000W_A, C7_04070C_A, C7_04160W_A, CAF16, CBK1, CDR4,
CHL4, CMK1, CNH1, CR_00090C_A, CR_00370W_A, CR_01600C_A, CR_02430C_A, CR_02460W_A, CR_02700W_A, CR_04410W_A, CR_04920W_A, CR_05840W_A, VPS75, CR_05980W_A, CR_06330C_A, CYP1, DAK2, DAL8, DAP1, DEF1, DLD1, DLD2, DUR35, ECM38, ENO1,
ERG13, ERG25, FBA1, GIM5, GLK1, GLN4, GPD1, GPD2, GPH1, GPM1, GST1, GSY1, HGT10, HNT1, HSP12, HSP70, HXK2, IFE2, IPT1, MED4, MLT1, MNT1, MSS116, MYO1, NCB2,
NMT1, OFD1, OSH3, OSM1, OYE23, PDC11, PFK1, PFK2, PGA10, PGA62, PGI1, POP4, PTC1, QDR1, REV3, RHD1, RHR2, RME1, RNR22, ROB1, RPS27A, RSR1, SEC14, SNF7, SNU114,
SNX4, SPS20, SRT1, SSN6, SUR2, TAL1, TPI1, TPO3, TPS2, TPS3, UGA11, UPC2, URA1, URK1, VPS36, XYL2, YEA4, YSA1, ZCF35

Microarray analysis - wt vs TF mutant (indirect evidence; PMID 15218092). Strain SC5314. Condition: Serum 37oC. Genes negatively regulated (131):
ADE12, ADE2, AHA1, AIP2, BNI1, C1_04040C_A, C1_04090C_A, C1_06340W_A, C1_07090C_A, C1_07480C_A, EFR3, C1_09500W_A, C1_10840C_A, C1_11080W_A, C1_11120C_A, RIB7, C1_12920C_A, C1_13250W_A, C1_13490C_A, C2_01680C_A, C2_02290C_A, C2_02360C_A, C2_03950W_A, C2_10810W_A, C3_02760C_A,
BET5, C3_04810C_A, C3_05010C_A, C3_05150W_A, C3_06610W_A, C3_07380W_A, C3_07690C_A, C3_07760C_A, C4_04330C_A, C5_00510W_A, C5_01560C_A, C5_02730C_A, C5_03490C_A, C5_04300C_A, C5_04390C_A, C6_01220C_A, C6_02140W_A, C6_03150C_A, C6_03280W_A, C6_03310W_A, COE2, C7_02370W_A, C7_03260C_A, C7_03350C_A, CCN1,
CDC55, CHA1, CMK1, COX13, CR_00870C_A, CR_03660C_A, TAF12L, CR_09530C_A, CR_09810W_A, DAC1, ERG12, FTR1, GCV2, GLN3, GLX3, GSC1, GUA1, GVP36, HHF1, HHT21, HOM2, HSP70, HTB1, ICL1, ILV5,
IMH3, KIP3, MCU1, MET4, MNN1, MSH3, MSI3, MTR10, MXR1, NAB3, NIK1, NUF2, OPT2, OPT3, PGA4, PGA50, PGA54, PGA6, PHO87, PHR1, POB3, POT1, PRO2, PUT4, REG1,
RIM21, RNH1, RNR21, RPL14, RPL19A, RPL38, RPL42, RPL6, RPL8B, RPN4, RPS12, RPS15, RPS19A, RPS26A, RPS6A, SBA1, SHM2, SOD4, SSP96, TBF1, TBP1, TIP120, TPO5, TUB2, UFE1,
UTP15, VID21, WOR2, YDJ1, YST1, ZFU2

Microarray analysis - wt vs TF overexpression (indirect evidence; PMID 15218092). Strain SC5314. Condition: Control. Genes negatively regulated (51):
ALS1, APN2, ARO4, C1_05830W_A, C1_06860W_A, C1_07260C_A, C1_07790C_A, C1_08760W_A, C1_11890W_A, CWP419, C1_12440W_A, C1_12840W_A, C2_05900W_A, C2_09480W_A, C2_10820C_A, C3_04510W_A, C3_05900W_A, C4_01120C_A, C4_03090W_A, C4_03170W_A, C4_05620C_A, C4_05640C_A, CCJ1, C4_06770W_A, C4_06790W_A,
C5_01490C_A, C7_01010W_A, C7_02370W_A, C7_02550C_A, C7_04000W_A, DAL52, FLO9, FRE7, GIM5, HGT10, HGT17, MYO1, NMT1, PET127, PGA43, PHO112, REX3, RRS1, SAP1, SAP2, SAP4, SAS2, TNA1, TPO5, URA2,
YSA1

Microarray analysis - wt vs TF mutant (indirect evidence; PMID 16854431). Strain SC5314. Condition: Hypoxia. Genes positively regulated (74):
ACB1, ACC1, ADAEC, ADE1, ADH5, AHP1, ALS4, ASR1, C1_00820W_A, C1_01360C_A, C1_01490W_A, C1_10360C_A, C1_11200W_A, C1_11270W_A, CWP419, C1_14580C_A, C2_00560W_A, C2_06520C_A, C2_07420W_A, C2_07630C_A, C3_00360W_A, C3_01220W_A, C3_01230C_A, C3_06860C_A, C4_06710W_A,
C5_00080C_A, RIB2, SRG1, C5_03730W_A, C7_00380W_A, CPY1, CR_02060W_A, CR_03470W_A, CR_08410W_A, CTA1, CWH8, DDR48, EFG1, ENO1, FAS2, GAD1, GCY1, GLK1, GLX3, GPH1, GRP2, GSY1, HSP104, HSP12, HSP70,
MDH1, MNT4, MSW1, NCE103, NRG1, OLE1, PDA1, PDB1, PHR2, PST2, RBT5, RCT1, RHD1, SKI2, SLD1, SNZ1, SOD1, SOU1, SSP96, TAL1, TFS1, TRP99, URA3, ZSF1

Microarray analysis - wt vs TF mutant (indirect evidence; PMID 16854431). Strain SC5314. Condition: Hypoxia. Genes negatively regulated (98):
AOX2, APN1, ATO9, BAT22, C1_00100C_A, C1_04150C_A, C1_05900W_A, C1_09320C_A, C1_10840C_A, C1_12700W_A, C1_13810W_A, C2_00230W_A, C2_00750W_A, RSC4, C2_02220C_A, SDH8, C2_02670C_A, C2_06280C_A, C2_07620W_A, C3_01430W_A, C3_02260C_A, C3_02910W_A, C3_02930W_A, C3_04410C_A, C3_05880C_A,
C3_07460W_A, C3_07550C_A, C3_07800C_A, C4_01800W_A, C4_04120C_A, HUB1, C5_00510W_A, C6_00660C_A, C6_01040C_A, C6_02330W_A, C6_03310W_A, CCZ1, CAN2, CCT2, CDR1, CR_01090W_A, CR_06030C_A, CR_10000C_A, CTA4, DBP2, ENA2, ENA21, ERD1, ERG1, FBP1,
FDH3, FET31, FET34, FET99, FIG1, FTR1, FTR2, GTR1, GYP5, HGT1, HOM2, HOS1, HPT1, IFH1, KRE1, KRS1, KTR2, MBP1, MEA1, MED8, MNN9, MSB2, NOC4, NOG2, NOP15,
NPR2, PDE2, PGA54, PHO84, PTR22, RFG1, RHD3, RIM1, RIM9, RIP1, RPC53, RPS15, SEC15, SEN15, SFL1, SFL2, SPE2, SRP40, TAF4, TRY6, URA7, YHB1, ZCF19

Microarray analysis - wt vs TF mutant (indirect evidence; PMID 19346360). Strain SC5314. Condition: YPD + 10% serum at 37oC + hypoxia (93.8% nitrogen + 6% CO2 + 0.2% oxygen) + 40 ?g/ml doxycycline. Genes positively regulated (45):
ADH1, ADH2, ADH3, AMO2, C1_11610C_A, C7_04210C_A, CDC19, CFL2, CTA1, ECM14, ECM17, EFG1, ENO1, FBA1, FET31, FET33, FET34, FOX3, FRE10, FRE30, FRE7, FTR1, GLK1, GND1, GSH2,
HEM15, MET10, MET14, MET15, MET16, MET3, PDC11, PEX19, PEX6, PEX7, PFK1, PFK2, PGA10, PGI1, POT1, SOD5, SPS20, TDH3, TRX1, ZWF1

Microarray analysis - WT vs TF Deletion (indirect evidence; PMID 22365851). Strain HLC37. Condition: Cells grown overnight in YPD at 30°C, diluted to OD600 0.2, and grown overnight again. Cells were again diluted to OD600 0.2 in the same conditions and grown to mid-log phase. Genes negatively regulated (46):
AGP2, ALS7, ARG1, ARG3, ARG4, ARG5,6, ARG8, BUL1, C1_06470W_A, C1_06660W_A, C1_10060C_A, C2_09880C_A, C3_02750W_A, C4_03400W_A, C4_06940C_A, C4_06950W_A, C4_06960W_A, C6_00290W_A, C7_01170C_A, CAT8, CFL4, CFL5, CPA1, CPA2, CPH2,
CR_02060W_A, CR_02430C_A, CR_02440W_A, CR_06510W_A, CR_07740W_A, DAG7, ECM15, FRE9, HMS1, HSP70, ICL1, IFG3, INO1, KTI11, LYS22, PCL5, PGA7, PRX1, RBT5, RPN4, SIT1

Microarray analysis - WT vs TF Deletion (indirect evidence; PMID 23855748). Strain AHY136. Condition: Grown on synthetic complete media supplemented with 100 μg/mL uridine and 2% glucose at 25°C. Transcription factor gene deletion. Genes positively regulated (508):
AAH1, AGC1, AHR1, AIP2, ALG9, ALK2, ALO1, ANT1, ARG4, ASG1, ASH1, ATP2, ATP8, ATP9, ATS1, BAT21, BIG1, BNI4, BUD31, BUD6, BUL1, C1_00090W_A, C1_01160C_A, C1_01210W_A, C1_01220C_A,
C1_01630W_A, C1_01680C_A, C1_01710W_A, C1_01750W_A, C1_02020W_A, C1_02030C_A, C1_02210W_A, C1_02430C_A, MNN43, PMP5, C1_02770W_A, C1_02780W_A, C1_03410W_A, C1_03620C_A, C1_03750W_A, C1_03790C_A, C1_04040C_A, C1_04530C_A, C1_04980C_A, C1_04990C_A, C1_05180C_A, C1_05920W_A, C1_06070W_A, C1_06540C_A, C1_07480C_A,
C1_07530W_A, C1_07630W_A, C1_07790C_A, C1_07950C_A, C1_08890C_A, C1_08900W_A, PPR13, C1_09280W_A, C1_09390W_A, C1_09470C_A, C1_09500W_A, C1_09620C_A, C1_09780C_A, C1_09810W_A, C1_10310W_A, C1_10840C_A, C1_11280W_A, C1_11790W_A, C1_11920W_A, C1_12760W_A, C1_12860C_A, C1_13240W_A, C1_14160W_A, C1_14180W_A, C1_14330W_A,
C1_14430C_A, CIS301, C2_00180C_A, C2_00270C_A, C2_00410C_A, C2_00540W_A, C2_00600C_A, C2_00630C_A, C2_00790C_A, C2_01720C_A, ZRC1, C2_02220C_A, C2_02540W_A, C2_02960C_A, C2_03000C_A, C2_03110W_A, C2_03450W_A, MNN41, C2_03950W_A, C2_03970W_A, C2_04490W_A, C2_04770W_A, C2_04790C_A, C2_04870C_A, C2_05160C_A,
C2_05860C_A, C2_05980C_A, C2_06200C_A, C2_06430C_A, C2_06480W_A, C2_06800C_A, C2_06850W_A, C2_06930C_A, C2_07270W_A, C2_07360W_A, C2_07680W_A, C2_07840W_A, C2_08030W_A, C2_08180C_A, C2_08510W_A, C2_08720W_A, C2_09660W_A, C2_09870W_A, C2_10120W_A, C2_10130W_A, C2_10300C_A, C3_00380C_A, C3_00410C_A, C3_00420W_A, C3_00590W_A,
C3_00940W_A, C3_01230C_A, C3_01280W_A, C3_01850W_A, C3_01900C_A, PMP3, C3_01950C_A, C3_02040C_A, C3_02060W_A, C3_02360C_A, C3_03000W_A, C3_03070W_A, C3_03200C_A, C3_03430C_A, C3_03980C_A, C3_05020W_A, C3_05120C_A, C3_05400C_A, C3_06370C_A, C3_06610W_A, C3_06680C_A, C3_06700C_A, C3_07290W_A, C3_07630C_A, C3_07880C_A,
C3_07910W_A, C4_00080C_A, C4_00750C_A, C4_00810C_A, C4_00920C_A, C4_01470W_A, C4_01650C_A, C4_01860C_A, C4_02520C_A, C4_02660W_A, C4_02880C_A, C4_03040W_A, C4_03480C_A, C4_03720C_A, C4_03770W_A, C4_03930C_A, C4_04010W_A, C4_04250W_A, C4_04330C_A, C4_04500C_A, C4_04560C_A, C4_04750W_A, C4_04760C_A, C4_04810C_A, C4_05230C_A,
C4_05400C_A, C4_06280C_A, C4_06360C_A, C4_06710W_A, C4_06910W_A, C4_07000W_A, C4_07040W_A, C4_07150W_A, C5_00170W_A, C5_00260W_A, C5_00310C_A, C5_00800C_A, C5_01170W_A, C5_01550C_A, C5_02070C_A, OPY1, C5_02520W_A, C5_03030W_A, C5_03290C_A, C5_03460C_A, C5_03480C_A, C5_03730W_A, C5_03850W_A, C5_03920C_A, C5_03980W_A,
CSU57, C5_04910W_A, C5_05440C_A, C5_05510C_A, C6_00430C_A, C6_00810C_A, C6_00940C_A, C6_01080C_A, C6_01090C_A, C6_01300W_A, C6_01380C_A, C6_01400W_A, C6_01590W_A, C6_02110W_A, C6_02350C_A, C6_02430W_A, C6_02490C_A, C6_02650C_A, C6_02680W_A, C6_02690C_A, C6_03180C_A, C6_03320W_A, C6_03380W_A, C6_03390W_A, C6_03540W_A,
C6_03550C_A, C6_04050W_A, C6_04080W_A, C6_04510C_A, C7_00010C_A, C7_00190W_A, C7_00210C_A, C7_00680W_A, C7_00840C_A, C7_01000C_A, C7_01050W_A, C7_01190W_A, C7_01210C_A, C7_01570C_A, C7_01740C_A, C7_02260W_A, C7_02850W_A, C7_03460W_A, C7_03590C_A, C7_03830C_A, C7_03890C_A, C7_04090C_A, C7_04160W_A, C7_04240C_A, C7_04310C_A,
C7_04320W_A, C7_04340C_A, CBR1, CCT6, CEM1, CHL4, CHR1, CHS7, CIP1, CIS2, CKB1, CLA4, COX15, COX2, CPA2, CRP1, CRZ2, CR_00600C_A, CR_00650W_A, CR_00670C_A, CR_00710C_A, CR_01570W_A, CR_01630C_A, CR_01710W_A, CR_01720W_A,
CR_01780W_A, BIO3, CR_02430C_A, CR_02700W_A, CR_03240C_A, CR_03870W_A, CR_04940W_A, CR_05450C_A, CR_05460W_A, CR_05970C_A, CR_06250W_A, CR_06290C_A, CR_06500C_A, CR_06530W_A, CR_06580W_A, CR_06680C_A, CR_06690C_A, CR_06770C_A, CR_07020W_A, CR_08000C_A, CR_08310C_A, CR_08330W_A, CR_08410W_A, CR_08440W_A, CR_08470W_A,
CR_08900C_A, CR_09990W_A, CR_10510W_A, CR_10750C_A, CR_10760C_A, SMD1, CSI2, CTA1, CTA26, CWH41, CYC3, CYK3, CYS3, CZF1, DAL1, DBP3, DFG5, DLH1, DOG1, DRS1, DTD2, DUR1,2, DUR35, EFG1, EHT1,
ELF1, ENA21, ERG25, ERG28, ERG9, ERV1, EXG2, FAA21, FAD3, FAL1, FCY21, FCY23, FET33, FGR27, FGR6-10, FRP5, FTR2, FUM11, FUS1, GAP5, GAP6, GAT1, GDS1, GIG1, GIT4,
GLE1, GNA1, GPI19, GPM2, GTR1, GUT1, GUT2, HEM15, HGT6, HGT7, HNM1, HSP21, HST2, HXT5, HYU1, IAH1, IFI3, IFM1, IRO1, ISU1, KRE62, KTI11, LAS1, LDG3, LIP1,
LTV1, LYS12, MAK16, MAK5, MAL31, MDJ1, MDJ2, MDR1, MEC3, MED11, MED3, MEU1, MIA40, MNN14, C5_01700W_A, MRP17, MRP8, MRV2, MRV5, MTLALPHA1, MVB12, MYO5, NAD2, NAD3, NAM7,
NAR1, NMD5, NOG2, NOP6, NSA1, NTH1, NUP, OAC1, OBPALPHA, OFD1, OFI1, OPT2, OPT4, OPT7, OPT8, ORM1, PAM16, PAM18, PAPALPHA, PBS2, PEL1, PEP1, PEX17, PEX4, PFK1,
PFK2, PGA13, PGA31, PHM7, PHO112, PHO15, PHO91, PLB1, POP2, POX1-3, PPT2, PST2, PTP2, PUS7, RAD18, RFC3, RGD3, RIA1, RIM13, RIX7, RLP24, RNY11, RPA12, RPB8, RPC31,
RPN10, RPO26, RPP1, RPR2, RRN3, RRP6, RRP8, RRS1, RSM22, SAM2, SAP1, SAP4, SAP5, SAP6, SAS3, SEN15, SEN2, SFH5, SGA1, SHE3, SIW14, SKO1, SPO75, SPP1, SPS20,
SPT10, SSF1, SWD1, SYG1, THG1, THI20, TIM22, TLO5, TOM20, TOP1, TPK1, TPO2, TPS2, TPT1, TRP4, UBC15, UGA2, UGA6, UGT51C1, URA6, URA7, UTP15, UTP8, VPH2, VPS2,
VPS23, VTC3, WOR3, YCP4, YFH1, YHM1, C7_01770W_A, CR_05040W_A

Microarray analysis - WT vs TF Deletion (indirect evidence; PMID 23855748). Strain AHY136. Condition: Grown on synthetic complete media supplemented with 100 μg/mL uridine and 2% glucose at 25°C. Transcription factor gene deletion. Genes negatively regulated (888):
AAT21, ABC1, ACB1, ACF2, ADE1, ADE2, ADH3, AGT1, AGE3, AGM1, AGO1, AKL1, AKR1, ALD6, ALS5, ALS6, ALS7, AMO2, AOX2, APC1, APE2, APL4, APM4, APS3, AQY1,
ARC19, ARC35, ARD, ARF1, ARO10, ARR3, ASE1, ASR1, ASR3, ATG1, ATG9, ATP7, AVT1, AVT4, AXL1, AYR1, BAT22, BCY1, BEM3, BET4, BFA1, BLM3, BMT7, BPH1, BRO1,
BTA1, BUB3, BUD2, BUD5, BUL4, BUR2, BZZ1, C1_00310W_A, NAA25, C1_00420W_A, ATG18, C1_00660C_A, TRI1, C1_01290C_A, C1_01340C_A, C1_01360C_A, C1_01400C_A, C1_01490W_A, C1_01510W_A, C1_01610C_A, C1_01890C_A, C1_01930W_A, C1_01940C_A, C1_01950C_A, ATG5,
C1_02320C_A, C1_02650W_A, C1_02900C_A, C1_03040W_A, TCB3, C1_03120W_A, C1_03150C_A, ARP7, C1_03430W_A, C1_03460C_A, C1_03630W_A, NUE2, IFD1, C1_04180W_A, BST1, RPN13, C1_04280C_A, C1_04470C_A, C1_04580C_A, C1_04700C_A, C1_05200C_A, C1_05420W_A, C1_05690C_A, C1_05750C_A, RSC9,
C1_05800C_A, C1_06400C_A, C1_06530C_A, C1_06860W_A, C1_07040C_A, C1_07060C_A, RTT102, C1_07360W_A, C1_07610C_A, C1_07840W_A, C1_07850C_A, OSH2, C1_08610C_A, C1_08680C_A, C1_08700W_A, C1_08730W_A, C1_08860C_A, C1_09070W_A, C1_09210C_A, C1_09220W_A, C1_09350W_A, C1_09540W_A, C1_09650W_A, C1_09910C_A, C1_09930W_A,
C1_09980C_A, C1_10140C_A, C1_10320W_A, C1_10500W_A, C1_10580C_A, C1_11090C_A, C1_11100W_A, C1_11120C_A, C1_11320C_A, C1_11430W_A, C1_11580W_A, C1_11610C_A, YSF3, C1_12610W_A, C1_12830C_A, C1_12840W_A, C1_12880C_A, C1_12950W_A, C1_13010W_A, C1_13250W_A, C1_13270W_A, C1_13430C_A, C1_14050C_A, C2_00190C_A, C2_00220C_A,
C2_00360C_A, C2_00510W_A, RSC58, C2_00740C_A, C2_00750W_A, C2_00760C_A, C2_00940W_A, C2_01440C_A, C2_01660C_A, C2_01680C_A, C2_01820C_A, C2_02130C_A, C2_02150C_A, C2_02260W_A, C2_02330W_A, C2_02390W_A, C2_02580W_A, C2_02800W_A, C2_02840C_A, C2_03340W_A, C2_03530W_A, C2_03890W_A, C2_04110W_A, C2_04130W_A, C2_04180C_A,
C2_04830W_A, C2_04850C_A, C2_04990W_A, C2_05130W_A, C2_05290C_A, ECS2, C2_05640W_A, C2_05670C_A, OSH4, C2_05800C_A, C2_05810W_A, C2_05850C_A, C2_06320W_A, C2_06620W_A, C2_06740W_A, C2_06770W_A, C2_06990W_A, HSH49, ZTA1, C2_07200W_A, C2_07370W_A, C2_07440C_A, NAM8, C2_07530C_A, C2_07650C_A,
C2_07760W_A, C2_08320C_A, C2_08330W_A, C2_08340C_A, C2_08390W_A, C2_08750W_A, C2_08830W_A, C2_08960C_A, C2_09000C_A, C2_09070C_A, C2_09100C_A, C2_09290W_A, PPR11, C2_09420W_A, RHA1, C2_09560C_A, C2_09570C_A, C2_09690C_A, C2_09710C_A, C2_09810C_A, C2_10050W_A, C2_10060C_A, C2_10070W_A, C2_10200W_A, C2_10720C_A,
ORC2, C3_00390W_A, C3_00440W_A, C3_00470W_A, C3_00610W_A, C3_00620C_A, C3_00640W_A, C3_00660W_A, NDU1, C3_01050C_A, C3_01070C_A, C3_01120W_A, C3_01130C_A, C3_01310W_A, C3_01610W_A, C3_01800C_A, C3_01820W_A, C3_01940C_A, C3_02660W_A, C3_02930W_A, C3_03080W_A, C3_03160C_A, C3_03210W_A, C3_03260W_A, C3_03370C_A,
C3_03410C_A, C3_03540W_A, C3_03760W_A, C3_03820C_A, C3_03930W_A, C3_04100W_A, C3_04120C_A, C3_04310C_A, C3_04460W_A, C3_04540C_A, C3_04690C_A, C3_04730C_A, C3_05010C_A, C3_05540C_A, C3_05550C_A, C3_05900W_A, C3_06150W_A, C3_06260C_A, C3_06280W_A, C3_06400C_A, C3_06410C_A, C3_06440W_A, C3_06560W_A, C3_06660C_A, C3_06710W_A,
C3_06810W_A, C3_06860C_A, C3_06990W_A, C3_07110W_A, C3_07170C_A, C3_07540C_A, C3_07760C_A, C3_07820W_A, C4_00170W_A, C4_00260W_A, C4_00320C_A, C4_01220C_A, C4_01230C_A, C4_01960C_A, C4_02210W_A, HQD2, C4_02510W_A, C4_02930W_A, DNF3, C4_03170W_A, C4_03320W_A, C4_03530W_A, C4_04230W_A, C4_04860W_A, C4_04950W_A,
C4_04980W_A, C4_05730W_A, C4_05830W_A, C4_05870C_A, C4_06140C_A, C4_06370C_A, C4_06770W_A, C4_06810C_A, C4_07260W_A, C5_00080C_A, C5_00330C_A, EIP1, C5_00620W_A, C5_01020C_A, C5_01200W_A, C5_01230C_A, C5_01410C_A, C5_01420W_A, C5_01890W_A, C5_01900C_A, DOP1, C5_02220C_A, PRE4, C5_02320C_A, SRG1,
C5_02560C_A, C5_02780W_A, C5_03120W_A, C5_03150W_A, C5_03930C_A, C5_04140W_A, C5_04310W_A, C5_04360C_A, C5_04380C_A, C5_04540C_A, SPT4, C5_04850W_A, C5_04860C_A, C5_04870W_A, C5_04920C_A, C5_04950C_A, C5_05130C_A, C5_05140W_A, COR1, PSY4, C5_05350W_A, C6_00170C_A, NUO3, C6_00270W_A, C6_00660C_A,
GPX31, C6_01050W_A, C6_02200C_A, C6_02450W_A, C6_02560W_A, C6_02720C_A, C6_02790C_A, C6_02930W_A, C6_02940C_A, C6_03260W_A, C6_03290W_A, C6_03470W_A, C6_03570W_A, C6_03960W_A, C6_04140C_A, C6_04470C_A, C7_00040C_A, C7_00060C_A, C7_00130W_A, C7_00230W_A, C7_00240W_A, C7_00260C_A, C7_00310C_A, C7_00340C_A, C7_00420C_A,
C7_00490C_A, C7_00500W_A, C7_00780W_A, C7_00850W_A, C7_00880C_A, C7_01230C_A, C7_01400C_A, C7_01430C_A, C7_01610W_A, C7_01680C_A, C7_01710W_A, C7_01950W_A, C7_01960W_A, C7_01990C_A, C7_02080W_A, C7_02090C_A, C7_02140W_A, C7_02160W_A, C7_02420C_A, C7_02450W_A, C7_02560W_A, C7_03030W_A, C7_03140W_A, C7_03240W_A, C7_03260C_A,
C7_03310W_A, C7_03370C_A, C7_03480W_A, C7_03560W_A, C7_03650W_A, C7_03860W_A, C7_04120W_A, CAN2, CAN3, CAR1, CAS4, CAS5, CAT2, CBP1, CCP1, CDA2, CDC11, CDC14, CDC24, CDC39, CDC46, CDC5, CDC54, CDG1, CDR3,
CEK1, CFL11, CFL5, CHS1, CHS5, CHT1, CLB2, CLB4, COX13, CPH1, CRZ1, NGS1, CR_00270C_A, CR_00290W_A, CR_00870C_A, CR_00880W_A, CR_01080W_A, CR_01090W_A, CR_01100C_A, TAF10, CR_01260W_A, CR_01280C_A, CR_02100C_A, CR_02270C_A, CR_02300C_A,
CR_02460W_A, CR_02610C_A, ATG13, CR_03020C_A, CR_03330W_A, CR_03470W_A, CR_03520C_A, CR_03700C_A, SEC63, CR_04370W_A, CR_04650W_A, CR_04680C_A, INO80, CR_04760C_A, CR_04850C_A, CR_04870C_A, CR_04880W_A, CR_05150W_A, CR_05310W_A, CR_05480W_A, CR_05500C_A, CR_05750W_A, CR_05860W_A, CR_05900W_A, CR_06170W_A,
CR_06270W_A, SPC97, ORC5, CR_06970C_A, CR_06980W_A, CR_06990W_A, CR_07120C_A, CR_07140C_A, CR_07250C_A, CR_07460C_A, CR_07500W_A, CR_07820W_A, CR_07830C_A, CR_07920W_A, CR_08590W_A, CR_08620C_A, SLP3, CR_09040W_A, CR_09050C_A, CR_09060W_A, CR_09070C_A, CR_09100C_A, CR_09110C_A, CR_09140C_A, CR_09190C_A,
CR_09230C_A, CR_09330C_A, UBC7, CR_09570W_A, CR_09590W_A, GNP2, CR_10170C_A, CR_10190C_A, CR_10390W_A, CR_10440W_A, CR_10500C_A, CSC25, CSH1, CSP37, CTA8, CTA9, CTF18, CTN3, CUE5, CUP1, CUP9, CWH8, CYR1, DAC1, DAD3,
DAL5, DAL81, DAL9, DBF2, DBF4, DCG1, DCK2, DCP2, DES1, DIP5, DLD1, DOA4, DOT1, DOT5, DPB2, DPM1, DPP3, DSL1, DUN1, DYN1, ECM14, ECM21, ECM22, ECM4, EHD3,
EIF4E, ENA2, ERG20, ERG26, ERG4, ERP5, ERV25, FAB1, FAR1, FBP1, FCR1, FDH1, FGR13, FGR22, FMA1, FMO2, FMP27, FRP2, FUN31, GAL1, GAL10, GAL102, GAL4, GAL7, GAP1,
GCV1, GCV2, GCV3, GCY1, GDB1, GDH2, GEA2, GEF2, GIT2, GIT3, GLK4, GLO2, GLO3, GLY1, GNP1, GNP3, GPI13, GPR1, GPX2, GRE2, GRE3, GRP2, GRR1, GST1, GSY1,
GTT11, GTT12, GTT13, GYP2, HAC1, HAL9, HAP43, HBR2, HEX3, HGT1, HGT10, HGT17, HHF22, HHO1, HHT1, HHT2, HIR1, HMO1, HMX1, HNM4, HNT1, HOS2, HOS3, HPA2, HPD1,
HSK3, HSM3, HST1, HTA3, HYR4, IDP2, IFE1, IFE2, IFF8, IFK2, IML1, INN1, INO1, INP51, IQG1, IRE1, IST2, ITR1, JEN1, KEL1, KIN2, KIN3, KIS2, KOG1, KTR4,
LAP3, LCB4, LMO1, LTE1, LYS144, LYS5, MBP1, MCA1, MCD1, MCD4, MCI4, MCM2, MCT1, MEC1, MED15, MED16, MED17, MED19, MED22, MET28, MID1, MIG1, MLC1, MLH1, MLS1,
MNN2, MNN24, MOB1, MRF1, MRP2, MSB2, MSH6, MTR10, NAG3, NAG6, NAT5, NCB2, NCR1, NGG1, NGT1, NHX1, NPL4, NRP1, NTF2, NUP188, OCH1, OPT6, ORC3, OSM1, OSM2,
OST1, OXR1, PAD1, PCK1, PCL2, PCL7, PDE1, PEP3, PEX2, PEX22, PEX3, PEX8, PFY1, PGA14, PGA17, PGA23, PGA26, PGA32, PGA56, PGA58, PGA63, PGM2, PHHB, PHO114, PIF1,
PIKA, PLC2, PMS1, PMT5, PNC1, PNP1, POL1, POL2, POS5, PPH3, PPS1, PRC3, PRE1, PRI2, PRM1, PRN1, PRO3, PRP39, PSF3, PTC8, PTH2, PUT1, PXA2, PXP2, RAD1,
RAD32, RAD53, RAD54, RAD7, RAD9, RBE1, RBP1, RBR3, RCA1, RDH54, RDI1, REP1, RET2, REV3, RFA2, RFC5, RGS2, RHB1, RHO2, RHO3, RIB5, RIC1, RIM101, RIM8, RPB11,
RPB7, RSR1, RTF1, RTG1, SAC1, SAC7, SAP9, SAP98, SAR1, SCS7, SDA1, SEC18, SEC2, SEC20, SEC24, SEC26, SEC3, SEC34, SEC5, SEC61, SEC7, SEC72, SFC1, SHA3, SHE9,
SHY1, SIP5, SKI3, SKN2, SLD1, KER1, SLY41, SMC1, SMC4, SMC6, SMF12, SMF3, SNF1, SNL1, SNO1, SOK1, SPA2, SPC2, SPC3, SPC98, SPO7, SPT7, SRD1, SRP101, SRR1,
SRV2, SSD1, STB3, STE11, STE18, STE23, STF2, STT3, STT4, SUN41, SUT1, SWE1, SWR1, TAF60, TCC1, TEC1, TEN1, TFC4, TFS1, TIP1, TIP120, TIP20, TNA1, TOM6, TOM70,
TOS4, TPD3, TPK2, TPS1, TPS3, TRM12, TRP99, TRS33, TRY5, TRY6, TSC11, TUS1, UCF1, UGA1, UGA33, UGP1, URE2, UTR2, VCX1, VMA7, VMA8, VPS34, VPS35, VRP1, WOR1,
WSC4, XUT1, YBL053, YHB1, YHB5, YPT72, YTH1, YVC1, ZCF10, ZCF20, ZCF5, ZDS1, ZSF1

RNA-seq analysis - WT vs TF Deletion (indirect evidence; PMID 31116789). Strain P87. Condition: Grown overnight cultures into 25 ml of RPMI + 10% serum to an OD600 of 0.2. Cells were then grown for 4 hours with vigorous shaking (225 rpm) in an incubator shaker. Transcription factor gene deletion. Genes negatively regulated (1714):
AAF1, AAT22, ACB1, ACO1, ACO2, ACP1, ACP12, ADE1, ADE12, ADE13, ADE17, ADE2, ADE4, ADE5,7, ADE6, ADE8, ADH3, ADK1, AFG3, VIP1, AGC1, AGE2, AGP3, AHA1, AIP2,
AKR1, ALD5, ALG11, ALG6, ALG8, ALI1, ALK2, ALR1, ALS2, ALS4, ALS6, ALS7, AMN1, AMO2, ANP1, ANT1, APL2, APM1, APN1, APN2, APS3, APT1, ARC18, ARC19, ARF2,
ARF3, ARG2, ARG83, ARO1, ARO2, ARO3, ARO4, ARO80, ARP8, ARP9, ARR3, ASC1, ASE1, ASG1, ASH2, ASK1, ASN1, ATM1, ATP1, ATP18, ATP19, ATP2, ATP3, ATS1, AVT1,
AXL2, BAS1, BAT21, BAT22, BEM1, BET4, BFR1, BMT4, BMT9, BNI1, BOI2, BRE1, BUB1, BUD22, BUD23, BUD5, BUR2, C1_00160C_A, C1_00410C_A, C1_00450C_A, C1_00460W_A, C1_00470C_A, C1_00540C_A, C1_00700W_A, C1_00810W_A,
C1_00880W_A, GEM1, C1_00980W_A, ORC6, C1_01010W_A, KRP1, C1_01090C_A, C1_01150C_A, C1_01160C_A, C1_01250W_A, C1_01470W_A, C1_01530C_A, C1_01540W_A, C1_01580W_A, C1_01590C_A, C1_01620C_A, C1_01680C_A, C1_01720C_A, C1_01750W_A, NRI2, C1_01860W_A, C1_01910W_A, C1_02290C_A, C1_02300W_A, C1_02410C_A,
C1_02430C_A, C1_02470W_A, C1_02490C_A, C1_02650W_A, RSC2, C1_02770W_A, C1_02830W_A, C1_02850W_A, C1_03040W_A, C1_03050W_A, C1_03280W_A, ARP7, C1_03360W_A, C1_03370W_A, C1_03440C_A, C1_03460C_A, C1_03540C_A, C1_03600W_A, C1_03620C_A, C1_03630W_A, C1_03920C_A, C1_03940W_A, C1_04030W_A, C1_04110W_A, C1_04120C_A,
C1_04150C_A, C1_04180W_A, BST1, C1_04340C_A, C1_04370C_A, C1_04600C_A, C1_04640W_A, C1_04820C_A, C1_04970W_A, C1_04980C_A, C1_05010C_A, C1_05100W_A, C1_05120W_A, C1_05180C_A, C1_05190C_A, C1_05210C_A, C1_05230W_A, C1_05270C_A, C1_05400C_A, C1_05490C_A, C1_05660C_A, C1_05750C_A, RSC9, C1_05900W_A, C1_05990C_A,
QCR10, C1_06070W_A, SKY1, C1_06120C_A, C1_06310W_A, C1_06320W_A, C1_06340W_A, C1_06350W_A, C1_06360W_A, C1_06390W_A, C1_06400C_A, C1_06410W_A, C1_06440C_A, C1_06480C_A, C1_06500W_A, C1_06510C_A, C1_06540C_A, C1_06620C_A, C1_06630W_A, C1_06760C_A, C1_06820W_A, C1_06840C_A, C1_06890C_A, C1_07010W_A, C1_07150W_A,
C1_07360W_A, C1_07490C_A, C1_07610C_A, C1_07630W_A, C1_07660W_A, C1_07690C_A, C1_07810C_A, C1_07820W_A, C1_07920W_A, C1_07950C_A, C1_07980C_A, NUO4, C1_08080C_A, SFH1, C1_08520C_A, C1_08630W_A, C1_08690W_A, C1_08890C_A, PPR13, C1_08920W_A, C1_08930C_A, C1_08970W_A, C1_09020W_A, C1_09280W_A, C1_09330W_A,
C1_09350W_A, C1_09440W_A, C1_09540W_A, C1_09550W_A, C1_09620C_A, C1_09710C_A, C1_09790C_A, C1_09810W_A, C1_10080W_A, C1_10110W_A, C1_10200C_A, C1_10250C_A, C1_10340W_A, C1_10410W_A, C1_10440W_A, C1_10470W_A, C1_10580C_A, C1_10620W_A, C1_10920W_A, C1_11100W_A, C1_11370C_A, C1_11560C_A, C1_11600W_A, C1_11690W_A, C1_11740W_A,
C1_11760C_A, C1_11800C_A, C1_11880W_A, C1_11930W_A, CWP419, C1_12060C_A, POM1, C1_12280C_A, C1_12350W_A, C1_12530C_A, C1_12610W_A, C1_12750C_A, C1_12760W_A, C1_12820C_A, C1_12920C_A, C1_12930C_A, C1_13000W_A, C1_13010W_A, C1_13060C_A, C1_13130C_A, C1_13260W_A, C1_13280C_A, C1_13390W_A, C1_13690C_A, C1_13820C_A,
C1_14080W_A, C1_14090W_A, C1_14160W_A, RSC8, C1_14250C_A, C1_14320C_A, C1_14330W_A, AEP3, C1_14450C_A, RPN11, C1_14530W_A, C1_14580C_A, C2_00090W_A, PRP18, C2_00290W_A, C2_00400C_A, C2_00410C_A, RSC58, C2_00600C_A, C2_00620C_A, C2_00630C_A, C2_00650W_A, C2_00700W_A, C2_00730C_A, C2_00750W_A,
C2_00820W_A, RSC4, C2_00920W_A, C2_01030W_A, C2_01040W_A, C2_01050W_A, C2_01070W_A, VPS54, C2_01310W_A, RPN9, NRI1, C2_01690W_A, C2_01730W_A, C2_01740C_A, C2_01860C_A, C2_01870C_A, C2_01910W_A, C2_02050C_A, C2_02120W_A, C2_02130C_A, C2_02140C_A, C2_02150C_A, C2_02260W_A, C2_02270C_A, C2_02310W_A,
VAM6, C2_02570W_A, C2_02580W_A, BNA32, C2_02650C_A, C2_02700C_A, C2_02710C_A, C2_02720W_A, C2_02800W_A, BNA31, C2_03290W_A, C2_03450W_A, C2_03560C_A, C2_03570C_A, MNN41, C2_03910C_A, C2_03950W_A, C2_04110W_A, C2_04160W_A, RIM111, TIF33, C2_04400W_A, C2_04500W_A, C2_04730W_A, C2_04780W_A,
C2_04790C_A, C2_04820W_A, C2_04870C_A, C2_04960C_A, C2_04990W_A, C2_05270W_A, C2_05290C_A, C2_05300C_A, C2_05330C_A, C2_05380W_A, C2_05520W_A, C2_05590C_A, C2_05640W_A, C2_05760C_A, C2_05910W_A, C2_05960C_A, C2_05980C_A, C2_06200C_A, C2_06270W_A, C2_06440C_A, C2_06520C_A, SKY2, C2_06650C_A, C2_06750C_A, C2_06950C_A,
C2_07020C_A, C2_07030C_A, SNF12, C2_07190C_A, C2_07200W_A, C2_07370W_A, C2_07530C_A, C2_07540W_A, C2_07550W_A, C2_07680W_A, C2_07800W_A, C2_08020C_A, C2_08160C_A, YCK22, C2_08580W_A, C2_08630C_A, C2_08650W_A, C2_08660C_A, C2_08700C_A, C2_08830W_A, C2_08840W_A, C2_08900W_A, C2_09000C_A, C2_09040W_A, C2_09100C_A,
C2_09160W_A, C2_09180W_A, C2_09240C_A, PPR11, C2_09420W_A, C2_09550C_A, C2_09570C_A, C2_09600C_A, C2_09610W_A, C2_09620W_A, COE1, C2_09850C_A, C2_09870W_A, C2_09920W_A, UBP8, MET32, C2_10670W_A, C2_10680W_A, C2_10810W_A, C2_10850C_A, C3_00010C_A, C3_00030C_A, C3_00100W_A, C3_00130C_A, C3_00140W_A,
C3_00270C_A, C3_00380C_A, C3_00450C_A, C3_00660W_A, C3_00680C_A, C3_00840C_A, MNE1, C3_01120W_A, C3_01170W_A, C3_01260C_A, C3_01310W_A, C3_01340W_A, C3_01420C_A, C3_01440C_A, C3_01510W_A, C3_01610W_A, C3_01680C_A, C3_01850W_A, PMP3, C3_01970C_A, C3_02030W_A, C3_02140C_A, C3_02190C_A, C3_02210C_A, C3_02270W_A,
C3_02290W_A, C3_02330C_A, C3_02410C_A, PET111, STH1, C3_02620C_A, C3_02630C_A, C3_02660W_A, C3_02670W_A, C3_02690C_A, C3_02750W_A, C3_02850C_A, C3_02870C_A, C3_02880W_A, C3_02930W_A, C3_03070W_A, C3_03100C_A, C3_03130C_A, C3_03190C_A, DNF1, MSL5, C3_03440C_A, C3_03470W_A, C3_03560W_A, QCR6,
C3_04120C_A, C3_04150W_A, C3_04440C_A, C3_04450C_A, C3_04590W_A, C3_04690C_A, C3_04700W_A, C3_04730C_A, C3_04810C_A, C3_05110W_A, C3_05140C_A, C3_05150W_A, C3_05160C_A, C3_05250C_A, C3_05280C_A, C3_05290C_A, C3_05430W_A, C3_05460W_A, C3_05540C_A, C3_05800W_A, C3_05860C_A, C3_05900W_A, C3_06050C_A, C3_06420C_A, C3_06560W_A,
C3_06610W_A, C3_06740W_A, C3_06750W_A, C3_06760W_A, TAF12, C3_06830C_A, C3_06950W_A, C3_06970W_A, C3_07110W_A, C3_07140C_A, C3_07170C_A, C3_07390C_A, C3_07400W_A, C3_07420W_A, C3_07550C_A, C3_07650C_A, C3_07670W_A, C3_07900C_A, C4_00250W_A, C4_00330C_A, C4_00530C_A, C4_00660W_A, C4_00690C_A, C4_00710W_A, C4_00750C_A,
